# C1y-C4a:N1x-*:C1x+O1a-C1b+O4a; N1x-N1a:C1y-*:P1a-P1a
KEGG reaction class RC02240 (atom-type changes at the reaction centre, the different atoms and the matched atoms)

Substrate-product pairs
- 4-Hydroxycyclophosphamide / Aldophosphamide

Reactions
- 4-Hydroxycyclophosphamide <=> Aldophosphamide (R08278)
